Transport, mitochondrial in Homo sapiens (part 3 of 3)
Subsystem of Recon3D flux-consistent model, a genome-scale metabolic model of Homo sapiens, version 3.01. It holds 453 reactions and 49 genes.

313. Transport of 3-Methoxy-Tyrosine into Mitochondrial (CE2176tm)
   3-O-Methyldopa [cytosol] -> 3-O-Methyldopa [mitochondrion]
   Note: Aromatic l-aminoacid decarboxylase (AADC) deficiency is a neurotransmitter defect leading to a combined deficiency of catecholamines and serotonin. Patients are usually detected in infancy due to developmental delay, hypotonia, and extrapyramidal movements. Diagnosis is based on an abnormal neurotransmitter metabolite profile in CSF and reduced AADC activity in plasma. An elevation of vanillactic acid (VLA) has been described as the only abnormality detected in organic acid analysis (OA) of urine. We report a patient who presented in the neonatal period with lethargy, hypotonia, metabolic acid

314. Transport of Acetyl-Vanilalanine (NACVANALAtm)
   N-Acetylvanilalanine [mitochondrion] -> N-Acetylvanilalanine [cytosol]
   Note: Aromatic l-aminoacid decarboxylase (AADC) deficiency is a neurotransmitter defect leading to a combined deficiency of catecholamines and serotonin. Patients are usually detected in infancy due to developmental delay, hypotonia, and extrapyramidal movements. Diagnosis is based on an abnormal neurotransmitter metabolite profile in CSF and reduced AADC activity in plasma. An elevation of vanillactic acid (VLA) has been described as the only abnormality detected in organic acid analysis (OA) of urine. We report a patient who presented in the neonatal period with lethargy, hypotonia, metabolic acid

315. Transport of 2-Methyl-3-Hydroxy-Butyrate, Mitochondrial (2M3HBUtm)
   2-Methyl-3-Hydroxy-Butyrate [mitochondrion] -> 2-Methyl-3-Hydroxy-Butyrate [cytosol]
   Note: no evidence found for such a reaction, difussion is assumed, as detected in urine (HMDB00354).

316. Transport of 2-Methyl-3-Oxo-Valerate, Mitochondrial (2M3OVACtm)
   2-Methyl-3-Oxo-Valerate [mitochondrion] -> 2-Methyl-3-Oxo-Valerate [cytosol]
   Note: no evidence found for such a reaction, difussion is assumed, as detected in urine (HMDB00408).

317. Transport of 3-Methyl-Glutaconate, Mitochondrial (3MGLUTACtm)
   3-Methyl-Glutaconate [mitochondrion] -> 3-Methyl-Glutaconate [cytosol]
   Note: no evidence found for such a reaction, difussion is assumed, as detected in urine (HMDB00522).

318. Transport of Propionyl-Glycine, Mitochondrial (PPIOGLYtm)
   Propionyl-Glycine [mitochondrion] -> Propionyl-Glycine [cytosol]
   Note: no evidence found for such a reaction, diffusion is assuemd as detected in urine (HMDB00783).

319. Transport of Tiglylglycine, Mitochondrial (TIGGLYtm)
   Tiglyl Glycine [mitochondrion] -> Tiglyl Glycine [cytosol]
   Note: no evidence found for such a reaction, difussion is assumed, as detected in urine (HMDB00959).

320. Transport of 3-Hydroxy-Glutarate, Mitochondrial (3OHGLUTACtm)
   3-Hydroxy-Glutarate [mitochondrion] -> 3-Hydroxy-Glutarate [cytosol]
   Evidence: PMID 16573641, 18348873, 16111821
   Note: no evidence found for such reaction, but detected in urine (HMDB00428)

321. Transport of Glutaconate, Mitochondrial (GLUTCONtm)
   Glutaconate [mitochondrion] -> Glutaconate [cytosol]
   Evidence: PMID 15922108
   Note: no evidence found for such reaction, but detected in urine (HMDB00620)

322. Transport of 3-Hydroxy-Isovalerate, Mitochondrial (3HIVActm)
   3-Hydroxyisovaleric Acid [mitochondrion] -> 3-Hydroxyisovaleric Acid [cytosol]
   Evidence: PMID 4684367, 7116632
   Note: no evidence found for such reaction, but detected in blood, urine, feces, and csf (HMDB00754)

323. Transport of 4-Hydroxy-Butyrate, Mitochondrial (4OHBUTtmc)
   4-Hydroxy-Butyrate [mitochondrion] -> 4-Hydroxy-Butyrate [cytosol]
   Evidence: PMID 9553943, 3126356
   Note: no evidence found for such reaction, but detected in urine (HMDB00710)

324. Transport of 7Z, 10Z-Hexadecadienoic Acid into Cytosol (THEXDDtm)
   Proton [cytosol] + 7Z,10Z-Hexadecadienoic Acid [mitochondrion] -> Proton [mitochondrion] + 7Z,10Z-Hexadecadienoic Acid [cytosol]
   Genes: UCP1
   Evidence: PMID 20388489, 18628202, 11446442, 10428973

325. Transport of 7, 10, 13-Hexadecatrienoic Acid into Cytosol (HEXDTRtm)
   Proton [cytosol] + (Z,Z,Z)-7,10,13-Hexadecatrienoic Acid [mitochondrion] -> Proton [mitochondrion] + (Z,Z,Z)-7,10,13-Hexadecatrienoic Acid [cytosol]
   Genes: UCP1
   Evidence: PMID 20388489, 18628202, 11446442, 10428973

326. Transport of Trans-Delta-2-Heptadecanoic Acid, Mitochondrial (HPDECEtm)
   Proton [cytosol] + Trans-Delta-2-Heptadecanoic Acid [mitochondrion] -> Proton [mitochondrion] + Trans-Delta-2-Heptadecanoic Acid [cytosol]
   Genes: UCP1
   Evidence: PMID 20388489, 18628202, 11446442, 10428973

327. Transport of 5, 8, 11, 14, 17-Eicosapentenoic Acid, Mitochondrial (5EIPENCtm)
   Proton [cytosol] + 5,8,11,14,17-Eicosapentenoic Acid [mitochondrion] -> Proton [mitochondrion] + 5,8,11,14,17-Eicosapentenoic Acid [cytosol]
   Genes: UCP1
   Evidence: PMID 20388489, 18628202, 11446442, 10428973

328. Transport of Isobutyrylglycine into Cytosol (ISOBUTtm)
   Isobutyrylglycine [mitochondrion] -> Isobutyrylglycine [cytosol]
   Evidence: PMID 20836999
   Note: Following accumulation of acylcarnitines C5DC and C4, of 3-hydroxyglutaric acid and isobutyrylglycine in body fluids, sequence analysis in the GCDH gene revealed homozygosity for a missense mutation in exon 6, c.482G>A, p.Arg161Gln, which had been reported in GA (glutaric aciduria) 1 before. No evidence found for such reaction, but detected in urine (HMDB00730).

329. Transport of N-Acetyl-L-Cysteine into Cytosol (NACCYStm)
   N-Acetyl-L-Cysteine [mitochondrion] <-> N-Acetyl-L-Cysteine [cytosol]
   Note: NAC (N-acetyl-L-cysteine), however, is a membrane-permeable cysteine precursor that does not require active transport and delivers cysteine to the cell in a unique way (Fig. 1) (Sen 1997). After free NAC enters a cell, it is rapidly hydrolyzed to release cysteine, a precursor of GSH. GSH is synthesized by the coactions of c-glutamylcysteine synthetase and GSH synthetase. The synthesis of GSH is limited by the availability of substrates

330. Transport of Agmatinium into Cytosol (AGRMtm)
   Agmatine [mitochondrion] <-> Agmatine [cytosol]
   Evidence: PMID 12538837
   Note: Moreover,  the  experiment  clearly  documents  that  ag-matine transport also works from inside to outside the cell. The  transport  mechanism  was  independent  of  Na+. However, from our point of view, the agmatinetransport  mechanism  in  rat  brain  may  well  correspond  toeither OCT2 or EMT

331. Transport of Trans-4-Coumarate, Mitochondrial (T4HCINNMtm)
   Trans-4-Coumarate [mitochondrion] <-> Trans-4-Coumarate [cytosol]
   Note: No evidence found for such reaction, so diffusion assumed.

332. Transport of 4-Hydroxybenzoate, Mitochondrial (4HBZtm)
   4-Hydroxybenzoate [mitochondrion] <-> 4-Hydroxybenzoate [cytosol]
   Note: No evidence found for such reaction, so diffusion assumed.

333. Transport of Succinic Semialdehyde, Mitochondrial (SUCSALtm)
   Succinic Semialdehyde [mitochondrion] <-> Succinic Semialdehyde [cytosol]
   Note: No evidence found for such reaction, so diffusion assumed.

334. Fatty Acid Intracellular Transport, Mitochondrial (TETTET6COAtm)
   (9Z,12Z,15Z,18Z)-Tetracosatetraenoyl Coenzyme A [cytosol] <-> (9Z,12Z,15Z,18Z)-Tetracosatetraenoyl Coenzyme A [mitochondrion]

335. Fatty Acid Intracellular Transport, Mitochondrial (TETPENT6COAtm)
   Tetracosa-6,9,12,15,18-All-Cis-Pentaenoyl Coenzyme A [cytosol] <-> Tetracosa-6,9,12,15,18-All-Cis-Pentaenoyl Coenzyme A [mitochondrion]

336. Fatty Acid Intracellular Transport, Mitochondrial (TETPENT3COAtm)
   (9Z,12Z,15Z,18Z,21Z)-Tetracosapentaenoyl Coenzyme A [cytosol] <-> (9Z,12Z,15Z,18Z,21Z)-Tetracosapentaenoyl Coenzyme A [mitochondrion]

337. Transport of Gd3, Mitochondrial (GD3tm)
   Gd3 [cytosol] -> Gd3 [mitochondrion]

338. HMR_0157
   Butanoyl Coenzyme A [cytosol] -> Butanoyl Coenzyme A [mitochondrion]

339. HMR 0166 (HMR_0166)
   Pentanoyl Coenzyme A [cytosol] <-> Pentanoyl Coenzyme A [mitochondrion]

340. HMR 0172 (HMR_0172)
   Heptanoyl Coenzyme A [cytosol] <-> Heptanoyl Coenzyme A [mitochondrion]

341. HMR 0178 (HMR_0178)
   Nonanoyl Coenzyme A [cytosol] <-> Nonanoyl Coenzyme A [mitochondrion]

342. HMR 0182 (HMR_0182)
   Decanoyl Coenzyme A (N-C10:0 Coenzyme A) [cytosol] <-> Decanoyl Coenzyme A (N-C10:0 Coenzyme A) [mitochondrion]

343. HMR 0185 (HMR_0185)
   Undecanoyl Coenzyme A [cytosol] <-> Undecanoyl Coenzyme A [mitochondrion]

344. HMR 0587 (HMR_0587)
   Cardiolipin [cytosol] <-> Cardiolipin [mitochondrion]

345. HMR 0962 (HMR_0962)
   5(S)-Hydroperoxyeicosatetraenoic Acid [cytosol] <-> 5(S)-Hydroperoxyeicosatetraenoic Acid [mitochondrion]

346. HMR 1243 (HMR_1243)
   20-COOH-10,11-Dihydro-Leukotriene B4 [cytosol] <-> 20-COOH-10,11-Dihydro-Leukotriene B4 [mitochondrion]

347. HMR 1284 (HMR_1284)
   10,11-Dihydro-12-Epi-Leukotriene B4 [cytosol] <-> 10,11-Dihydro-12-Epi-Leukotriene B4 [mitochondrion]

348. Cholate Coenzyme A Ligase (HMR_1620)
   3Alpha,7Alpha,12Alpha-Trihydroxy-5Beta-Cholestanoate [cytosol] <-> 3Alpha,7Alpha,12Alpha-Trihydroxy-5Beta-Cholestanoate [mitochondrion]
   Genes: SLC27A5 or SLC27A2
   Evidence: PMID 12543708

349. 7Alpha-Hydroxycholest-4-En-3-One 12Alpha-Hydroxylase (HMR_1630)
   (25R)-3Alpha,7Alpha,12Alpha-Trihydroxy-5Beta-Cholestan-26-Oyl Coenzyme A [cytosol] <-> (25R)-3Alpha,7Alpha,12Alpha-Trihydroxy-5Beta-Cholestan-26-Oyl Coenzyme A [mitochondrion]
   Genes: CYP8B1
   Evidence: PMID 12543708

350. Cholate Coenzyme A Ligase (HMR_1666)
   Cholate [mitochondrion] -> Cholate [cytosol]
   Genes: SLC27A5 or SLC27A2
   Evidence: PMID 12543708

351. HMR 1744 (HMR_1744)
   5Beta-Cholestan-3Alpha,7Alpha,12Alpha,24(S)-Tetrol [cytosol] -> 5Beta-Cholestan-3Alpha,7Alpha,12Alpha,24(S)-Tetrol [mitochondrion]
   Evidence: PMID 12543708

352. HMR 1745 (HMR_1745)
   5Beta-Cholestane-3Alpha,7Alpha,24-Triol [cytosol] -> 5Beta-Cholestane-3Alpha,7Alpha,24-Triol [mitochondrion]
   Evidence: PMID 12543708

353. HMR 1752 (HMR_1752)
   TetraHCA [mitochondrion] -> TetraHCA [cytosol]
   Evidence: PMID 12543708

354. HMR 1753 (HMR_1753)
   3,7,24THCA [mitochondrion] -> 3,7,24THCA [cytosol]
   Evidence: PMID 12543708

355. HMR 1764 (HMR_1764)
   27-Hydroxycholesterol [cytosol] <-> 27-Hydroxycholesterol [mitochondrion]

356. HMR 2127 (HMR_2127)
   Calcitriol [cytosol] <-> Calcitriol [mitochondrion]

357. HMR 4266 (HMR_4266)
   Nicotinamide Ribotide [cytosol] <-> Nicotinamide Ribotide [mitochondrion]

358. HMR 4756 (HMR_4756)
   Protoporphyrin [cytosol] <-> Protoporphyrin [mitochondrion]
   Genes: ABCB6

359. HMR_5101
   Proton [cytosol] + L-Glutamine [cytosol] -> Proton [mitochondrion] + L-Glutamine [mitochondrion]
   Evidence: PMID 11004451, 2015813

360. HMR_5420
   Iron (Fe2+) [cytosol] -> Iron (Fe2+) [mitochondrion]
   Genes: SLC25A37 or SLC25A28

361. HMR 6408 (HMR_6408)
   Proton [cytosol] + Dihydrolipoamide [cytosol] <-> Proton [mitochondrion] + Dihydrolipoamide [mitochondrion]

362. HMR 7757 (HMR_7757)
   Proton [cytosol] + Succinyl Coenzyme A [cytosol] <-> Proton [mitochondrion] + Succinyl Coenzyme A [mitochondrion]
   Genes: DBI

363. HMR 7758 (HMR_7758)
   Proton [cytosol] + Choloyl Coenzyme A [cytosol] <-> Proton [mitochondrion] + Choloyl Coenzyme A [mitochondrion]
   Genes: DBI

364. HMR_8475
   Deoxycytidine [cytosol] <-> Deoxycytidine [mitochondrion]
   Genes: SLC29A1 or SLC29A2
   Evidence: PMID 12838422, 12006583, 14747464, 16595656, 17187757, 17279066, 7479738

365. HMR 8505 (HMR_8505)
   (S)-Lactaldehyde [cytosol] <-> (S)-Lactaldehyde [mitochondrion]

366. HMR 8510 (HMR_8510)
   (R)-S-Lactoylglutathionate [cytosol] <-> (R)-S-Lactoylglutathionate [mitochondrion]

367. HMR_8562
   Indol-3-Ylacetaldehyde [cytosol] <-> Indol-3-Ylacetaldehyde [mitochondrion]

368. HMR 8776 (HMR_8776)
   3-Hydroxypyruvate [cytosol] <-> 3-Hydroxypyruvate [mitochondrion]

369. HMR 9019 (HMR_9019)
   Cytidine-5'-DIphosphate [cytosol] -> Cytidine-5'-DIphosphate [mitochondrion]

370. HMR 9174 (HMR_9174)
   Itaconic Acid [cytosol] <-> Itaconic Acid [mitochondrion]

371. HMR_9676
   Indole-3-Acetate [mitochondrion] <-> Indole-3-Acetate [cytosol]

372. 1A25HVITD2tm
   1-Alpha,25-Dihydroxyvitamin D2 [mitochondrion] <-> 1-Alpha,25-Dihydroxyvitamin D2 [cytosol]

373. DCMPtm
   Deoxycytidylic Acid [mitochondrion] <-> Deoxycytidylic Acid [cytosol]

374. Htmi
   Proton [mitochondrial intermembrane space] -> Proton [mitochondrion]
   Genes: SLC25A14 or UCP3 or UCP3 or UCP2 or SLC25A14 or UCP1 or SLC25A27

375. Cysteinesulfinate-Aspartate Mitochondrial Shuttle (3SALAASPm)
   3-Sulfino-L-Alanine [mitochondrion] + L-Aspartate [cytosol] <-> 3-Sulfino-L-Alanine [cytosol] + L-Aspartate [mitochondrion]
   Genes: SLC25A13 or SLC25A12
   Evidence: PMID 14598172, 486467

376. Aspartate-Glutamate Mitochondrial Shuttle (ASPGLUm)
   Proton [cytosol] + L-Glutamate [cytosol] + L-Aspartate [mitochondrion] -> Proton [mitochondrion] + L-Glutamate [mitochondrion] + L-Aspartate [cytosol]
   Genes: SLC25A12 or SLC25A13
   Evidence: PMID 14598172

377. L-Glutamate Reversible Transport via Proton Symport, Mitochondrial (GLUt2m)
   Proton [cytosol] + L-Glutamate [cytosol] <-> Proton [mitochondrion] + L-Glutamate [mitochondrion]
   Genes: SLC25A18 or SLC25A12 or SLC25A22 or SLC25A13
   Evidence: PMID 14598172

378. Facilitated Diffusion (r0911)
   L-Glutamate [mitochondrion] + L-Proline [cytosol] -> L-Glutamate [cytosol] + L-Proline [mitochondrion]
   Evidence: PMID 11004451, 8898903

379. HMR 3864 (HMR_3864)
   Proton [cytosol] + L-Glutamate [cytosol] + 3-Sulfino-L-Alanine [mitochondrion] -> Proton [mitochondrion] + L-Glutamate [mitochondrion] + 3-Sulfino-L-Alanine [cytosol]
   Genes: SLC25A13 or SLC25A12

380. Arginine Mitochondrial Transport via Ornithine Carrier (ARGtm)
   Proton [mitochondrion] + L-Arginine [cytosol] <-> Proton [cytosol] + L-Arginine [mitochondrion]
   Genes: SLC25A2 or SLC25A15
   Evidence: PMID 14598172

381. Mitochondrial Carrier (Mc) Tcdb:2.A.29.19.1 (r2399)
   Proton [cytosol] + L-Lysine [cytosol] + L-Arginine [mitochondrion] -> Proton [mitochondrion] + L-Lysine [mitochondrion] + L-Arginine [cytosol]
   Genes: SLC25A2
   Evidence: PMID 14598172

382. Mitochondrial Carrier (Mc) Tcdb:2.A.29.19.1 (r2395)
   Proton [cytosol] + L-Lysine [mitochondrion] + L-Arginine [cytosol] -> Proton [mitochondrion] + L-Lysine [cytosol] + L-Arginine [mitochondrion]
   Genes: SLC25A2
   Evidence: PMID 14598172

383. Mitochondrial Carrier (Mc) Tcdb:2.A.29.19.1 (r2400)
   Proton [cytosol] + Ornithine [cytosol] + L-Arginine [mitochondrion] -> Proton [mitochondrion] + L-Arginine [cytosol] + Ornithine [mitochondrion]
   Genes: SLC25A2
   Evidence: PMID 14598172

384. Mitochondrial Carrier (Mc) Tcdb:2.A.29.19.1 (r2404)
   Proton [cytosol] + L-Arginine [cytosol] + Ornithine [mitochondrion] -> Proton [mitochondrion] + Ornithine [cytosol] + L-Arginine [mitochondrion]
   Genes: SLC25A2
   Evidence: PMID 14598172

385. Mitochondrial Carrier (Mc) Tcdb:2.A.29.19.1 (r2401)
   Proton [cytosol] + L-Arginine [mitochondrion] + L-Histidine [cytosol] -> Proton [mitochondrion] + L-Arginine [cytosol] + L-Histidine [mitochondrion]
   Genes: SLC25A2
   Evidence: PMID 14598172

386. Mitochondrial Carrier (Mc) Tcdb:2.A.29.19.1 (r2407)
   Proton [cytosol] + L-Arginine [cytosol] + L-Histidine [mitochondrion] -> Proton [mitochondrion] + L-Arginine [mitochondrion] + L-Histidine [cytosol]
   Genes: SLC25A2
   Evidence: PMID 14598172

387. Mitochondrial Carrier (Mc) Tcdb:2.A.29.19.1 (r2402)
   Proton [cytosol] + L-Arginine [mitochondrion] + L-Citrulline [cytosol] -> Proton [mitochondrion] + L-Arginine [cytosol] + L-Citrulline [mitochondrion]
   Genes: SLC25A2
   Evidence: PMID 14598172

388. Mitochondrial Carrier (Mc) Tcdb:2.A.29.19.1 (r2411)
   Proton [cytosol] + L-Arginine [cytosol] + L-Citrulline [mitochondrion] -> Proton [mitochondrion] + L-Arginine [mitochondrion] + L-Citrulline [cytosol]
   Genes: SLC25A2
   Evidence: PMID 14598172

389. Citrulline Mitochondrial Transport via Proton Antiport (CITRtm)
   L-Citrulline [mitochondrion] <-> L-Citrulline [cytosol]
   Genes: SLC25A2 or SLC25A15
   Evidence: PMID 14598172

390. Ornithine Mitochondrial Transport Exchange with Citruline (ORNt4m)
   Proton [cytosol] + Ornithine [mitochondrion] + L-Citrulline [cytosol] <-> Proton [mitochondrion] + Ornithine [cytosol] + L-Citrulline [mitochondrion]
   Genes: SLC25A15 or SLC25A2
   Evidence: PMID 14598172
   Note: TDV (ornithine carrier)

391. Mitochondrial Carrier (Mc) Tcdb:2.A.29.19.1 (r2410)
   Proton [cytosol] + L-Lysine [cytosol] + L-Citrulline [mitochondrion] -> Proton [mitochondrion] + L-Lysine [mitochondrion] + L-Citrulline [cytosol]
   Genes: SLC25A2
   Evidence: PMID 14598172

392. Mitochondrial Carrier (Mc) Tcdb:2.A.29.19.1 (r2398)
   Proton [cytosol] + L-Lysine [mitochondrion] + L-Citrulline [cytosol] -> Proton [mitochondrion] + L-Lysine [cytosol] + L-Citrulline [mitochondrion]
   Genes: SLC25A2
   Evidence: PMID 14598172

393. Mitochondrial Carrier (Mc) Tcdb:2.A.29.19.1 (r2412)
   Proton [cytosol] + Ornithine [cytosol] + L-Citrulline [mitochondrion] -> Proton [mitochondrion] + Ornithine [mitochondrion] + L-Citrulline [cytosol]
   Genes: SLC25A2
   Evidence: PMID 14598172

394. Mitochondrial Carrier (Mc) Tcdb:2.A.29.19.1 (r2409)
   Proton [cytosol] + L-Citrulline [cytosol] + L-Histidine [mitochondrion] -> Proton [mitochondrion] + L-Citrulline [mitochondrion] + L-Histidine [cytosol]
   Genes: SLC25A2
   Evidence: PMID 14598172

395. Mitochondrial Carrier (Mc) Tcdb:2.A.29.19.1 (r2413)
   Proton [cytosol] + L-Citrulline [mitochondrion] + L-Histidine [cytosol] -> Proton [mitochondrion] + L-Citrulline [cytosol] + L-Histidine [mitochondrion]
   Genes: SLC25A2
   Evidence: PMID 14598172

396. Mitochondrial Carrier (Mc) Tcdb:2.A.29.19.1 (r2406)
   Proton [cytosol] + L-Lysine [cytosol] + L-Histidine [mitochondrion] -> Proton [mitochondrion] + L-Lysine [mitochondrion] + L-Histidine [cytosol]
   Genes: SLC25A2
   Evidence: PMID 14598172

397. Mitochondrial Carrier (Mc) Tcdb:2.A.29.19.1 (r1427)
   Proton [cytosol] + L-Histidine [cytosol] -> Proton [mitochondrion] + L-Histidine [mitochondrion]
   Genes: SLC25A2
   Evidence: PMID 10938543, 11493685, 12713833, 12747791, 14640555, 17259996, 17504134, 17826101, 7011879, 7672338

398. Mitochondrial Carrier (Mc) Tcdb:2.A.29.19.1 (r2408)
   Proton [cytosol] + Ornithine [cytosol] + L-Histidine [mitochondrion] -> Proton [mitochondrion] + Ornithine [mitochondrion] + L-Histidine [cytosol]
   Genes: SLC25A2
   Evidence: PMID 14598172

399. Mitochondrial Carrier (Mc) Tcdb:2.A.29.19.1 (r2397)
   Proton [cytosol] + L-Lysine [mitochondrion] + L-Histidine [cytosol] -> Proton [mitochondrion] + L-Lysine [cytosol] + L-Histidine [mitochondrion]
   Genes: SLC25A2
   Evidence: PMID 14598172

400. Mitochondrial Carrier (Mc) Tcdb:2.A.29.19.1 (r2416)
   Proton [cytosol] + L-Histidine [mitochondrion] -> Proton [mitochondrion] + L-Histidine [cytosol]
   Genes: SLC25A2
   Evidence: PMID 14598172, 8132483

401. Mitochondrial Carrier (Mc) Tcdb:2.A.29.19.1 (r2405)
   Proton [cytosol] + Ornithine [mitochondrion] + L-Histidine [cytosol] -> Proton [mitochondrion] + Ornithine [cytosol] + L-Histidine [mitochondrion]
   Genes: SLC25A2
   Evidence: PMID 14598172

402. Ornithine Mitochondrial Transport via Proton Antiport (ORNt3m)
   Proton [cytosol] + Ornithine [mitochondrion] <-> Proton [mitochondrion] + Ornithine [cytosol]
   Genes: SLC25A2 or SLC25A15
   Evidence: PMID 14598172

403. Mitochondrial Carrier (Mc) Tcdb:2.A.29.19.1 (r2396)
   Proton [cytosol] + Ornithine [cytosol] + L-Lysine [mitochondrion] -> Proton [mitochondrion] + L-Lysine [cytosol] + Ornithine [mitochondrion]
   Genes: SLC25A2
   Evidence: PMID 14598172

404. Transport of Lysine  via Ornithine Carrier, Mitochondrial (LYStm)
   Proton [mitochondrion] + L-Lysine [cytosol] <-> Proton [cytosol] + L-Lysine [mitochondrion]
   Genes: SLC25A2 or SLC25A15
   Evidence: PMID 14598172

405. Mitochondrial Carrier (Mc) Tcdb:2.A.29.19.1 (r2403)
   Proton [cytosol] + L-Lysine [cytosol] + Ornithine [mitochondrion] -> Proton [mitochondrion] + Ornithine [cytosol] + L-Lysine [mitochondrion]
   Genes: SLC25A2
   Evidence: PMID 14598172

406. Transport of dADP via dCDP Antiport (DNDPt10m)
   Deoxyadenosine Diphosphate [cytosol] + Deoxycytidine-5'-Diphosphate [mitochondrion] -> Deoxycytidine-5'-Diphosphate [cytosol] + Deoxyadenosine Diphosphate [mitochondrion]
   Genes: SLC25A19
   Evidence: PMID 11226231

407. Transport of dUDP via dADP Antiport (DNDPt16m)
   Deoxyadenosine Diphosphate [mitochondrion] + Deoxyuridine-5'-Diphosphate [cytosol] -> Deoxyadenosine Diphosphate [cytosol] + Deoxyuridine-5'-Diphosphate [mitochondrion]
   Genes: SLC25A19
   Evidence: PMID 11226231

408. Transport of dADP via dGDP Antiport (DNDPt11m)
   Deoxyadenosine Diphosphate [cytosol] + Deoxyguanosine-5'-Diphosphate [mitochondrion] -> Deoxyguanosine-5'-Diphosphate [cytosol] + Deoxyadenosine Diphosphate [mitochondrion]
   Genes: SLC25A19
   Evidence: PMID 11226231

409. Transport of dTDP via dADP Antiport (DNDPt24m)
   Deoxyadenosine Diphosphate [mitochondrion] + Deoxythymidine-5'-Diphosphate [cytosol] -> Deoxyadenosine Diphosphate [cytosol] + Deoxythymidine-5'-Diphosphate [mitochondrion]
   Genes: SLC25A19
   Evidence: PMID 11226231

410. Transport of dADP via ADP Antiport (DNDPt12m)
   Adenosine Diphosphate [mitochondrion] + Deoxyadenosine Diphosphate [cytosol] -> Adenosine Diphosphate [cytosol] + Deoxyadenosine Diphosphate [mitochondrion]
   Genes: SLC25A19
   Evidence: PMID 11226231

411. Transport of dUTP via dADP Antiport (DNDPt40m)
   Deoxyadenosine Diphosphate [mitochondrion] + Deoxyuridine-5'-Triphosphate [cytosol] -> Deoxyadenosine Diphosphate [cytosol] + Deoxyuridine-5'-Triphosphate [mitochondrion]
   Genes: SLC25A19
   Evidence: PMID 11226231

412. Transport of dADP via ATP Antiport (DNDPt13m)
   Adenosine Triphosphate [mitochondrion] + Deoxyadenosine Diphosphate [cytosol] -> Adenosine Triphosphate [cytosol] + Deoxyadenosine Diphosphate [mitochondrion]
   Genes: SLC25A19
   Evidence: PMID 11226231

413. Transport of dTTP via dADP Antiport (DNDPt49m)
   Deoxyadenosine Diphosphate [mitochondrion] + Deoxythymidine-5'-Triphosphate [cytosol] -> Deoxyadenosine Diphosphate [cytosol] + Deoxythymidine-5'-Triphosphate [mitochondrion]
   Genes: SLC25A19
   Evidence: PMID 11226231

414. Transport of dCTP via dADP Antiport (DNDPt54m)
   Deoxycytidine-5'-Triphosphate [cytosol] + Deoxyadenosine Diphosphate [mitochondrion] -> Deoxyadenosine Diphosphate [cytosol] + Deoxycytidine-5'-Triphosphate [mitochondrion]
   Genes: SLC25A19
   Evidence: PMID 11226231

415. Transport of dGTP via dADP Antiport (DNDPt59m)
   Deoxyguanosine-5'-Triphosphate [cytosol] + Deoxyadenosine Diphosphate [mitochondrion] -> Deoxyadenosine Diphosphate [cytosol] + Deoxyguanosine-5'-Triphosphate [mitochondrion]
   Genes: SLC25A19
   Evidence: PMID 11226231

416. Transport of dATP via dADP Antiport (DNDPt7m)
   Deoxyadenosine Triphosphate [cytosol] + Deoxyadenosine Diphosphate [mitochondrion] -> Deoxyadenosine Diphosphate [cytosol] + Deoxyadenosine Triphosphate [mitochondrion]
   Genes: SLC25A19
   Evidence: PMID 11226231

417. Transport of dUDP via dTDP Antiport (DNDPt14m)
   Deoxythymidine-5'-Diphosphate [mitochondrion] + Deoxyuridine-5'-Diphosphate [cytosol] -> Deoxythymidine-5'-Diphosphate [cytosol] + Deoxyuridine-5'-Diphosphate [mitochondrion]
   Genes: SLC25A19
   Evidence: PMID 11226231

418. Transport of dTDP via ATP Antiport (DNDPt20m)
   Adenosine Triphosphate [mitochondrion] + Deoxythymidine-5'-Diphosphate [cytosol] -> Adenosine Triphosphate [cytosol] + Deoxythymidine-5'-Diphosphate [mitochondrion]
   Genes: SLC25A19
   Evidence: PMID 11226231

419. Transport of dUTP via dTDP Antiport (DNDPt37m)
   Deoxythymidine-5'-Diphosphate [mitochondrion] + Deoxyuridine-5'-Triphosphate [cytosol] -> Deoxythymidine-5'-Diphosphate [cytosol] + Deoxyuridine-5'-Triphosphate [mitochondrion]
   Genes: SLC25A19
   Evidence: PMID 11226231

420. Transport of dTDP via ADP Antiport (DNDPt21m)
   Adenosine Diphosphate [mitochondrion] + Deoxythymidine-5'-Diphosphate [cytosol] -> Adenosine Diphosphate [cytosol] + Deoxythymidine-5'-Diphosphate [mitochondrion]
   Genes: SLC25A19
   Evidence: PMID 11226231

421. Transport of dTTP via dTDP Antiport (DNDPt47m)
   Deoxythymidine-5'-Diphosphate [mitochondrion] + Deoxythymidine-5'-Triphosphate [cytosol] -> Deoxythymidine-5'-Triphosphate [mitochondrion] + Deoxythymidine-5'-Diphosphate [cytosol]
   Genes: SLC25A19
   Evidence: PMID 11226231

422. Transport of dTDP via dGTP Antiport (DNDPt23m)
   Deoxyguanosine-5'-Diphosphate [mitochondrion] + Deoxythymidine-5'-Diphosphate [cytosol] -> Deoxyguanosine-5'-Diphosphate [cytosol] + Deoxythymidine-5'-Diphosphate [mitochondrion]
   Genes: SLC25A19
   Evidence: PMID 11226231

423. Transport of dGDP via ATP Antiport (DNDPt32m)
   Adenosine Triphosphate [mitochondrion] + Deoxyguanosine-5'-Diphosphate [cytosol] -> Adenosine Triphosphate [cytosol] + Deoxyguanosine-5'-Diphosphate [mitochondrion]
   Genes: SLC25A19
   Evidence: PMID 11226231

424. Transport of dUDP via dGDP Antiport (DNDPt15m)
   Deoxyguanosine-5'-Diphosphate [mitochondrion] + Deoxyuridine-5'-Diphosphate [cytosol] -> Deoxyguanosine-5'-Diphosphate [cytosol] + Deoxyuridine-5'-Diphosphate [mitochondrion]
   Genes: SLC25A19
   Evidence: PMID 11226231

425. Mitochondrial Carrier (Mc) Tcdb:2.A.29.16.1 (r2425)
   Adenosine Diphosphate [mitochondrion] + Deoxyguanosine-5'-Diphosphate [cytosol] -> Adenosine Diphosphate [cytosol] + Deoxyguanosine-5'-Diphosphate [mitochondrion]
   Genes: SLC25A19
   Evidence: PMID 14598172

426. Transport of dCDP via dGDP Antiport (DNDPt28m)
   Deoxycytidine-5'-Diphosphate [cytosol] + Deoxyguanosine-5'-Diphosphate [mitochondrion] -> Deoxyguanosine-5'-Diphosphate [cytosol] + Deoxycytidine-5'-Diphosphate [mitochondrion]
   Genes: SLC25A19
   Evidence: PMID 11226231

427. Transport of dUDP via dCDP Antiport (DNDPt17m)
   Deoxycytidine-5'-Diphosphate [mitochondrion] + Deoxyuridine-5'-Diphosphate [cytosol] -> Deoxycytidine-5'-Diphosphate [cytosol] + Deoxyuridine-5'-Diphosphate [mitochondrion]
   Genes: SLC25A19
   Evidence: PMID 11226231

428. Transport of dCDP via ADP Antiport (DNDPt30m)
   Adenosine Diphosphate [mitochondrion] + Deoxycytidine-5'-Diphosphate [cytosol] -> Adenosine Diphosphate [cytosol] + Deoxycytidine-5'-Diphosphate [mitochondrion]
   Genes: SLC25A19
   Evidence: PMID 11226231

429. Transport of dTDP via dCDP Antiport (DNDPt25m)
   Deoxycytidine-5'-Diphosphate [mitochondrion] + Deoxythymidine-5'-Diphosphate [cytosol] -> Deoxycytidine-5'-Diphosphate [cytosol] + Deoxythymidine-5'-Diphosphate [mitochondrion]
   Genes: SLC25A19
   Evidence: PMID 11226231

430. Transport of dCDP via ATP Antiport (DNDPt31m)
   Adenosine Triphosphate [mitochondrion] + Deoxycytidine-5'-Diphosphate [cytosol] -> Adenosine Triphosphate [cytosol] + Deoxycytidine-5'-Diphosphate [mitochondrion]
   Genes: SLC25A19
   Evidence: PMID 11226231

431. Transport of dATP via dCDP Antiport (DNDPt3m)
   Deoxyadenosine Triphosphate [cytosol] + Deoxycytidine-5'-Diphosphate [mitochondrion] -> Deoxycytidine-5'-Diphosphate [cytosol] + Deoxyadenosine Triphosphate [mitochondrion]
   Genes: SLC25A19
   Evidence: PMID 11226231

432. Transport of dUTP via dCDP Antiport (DNDPt41m)
   Deoxycytidine-5'-Diphosphate [mitochondrion] + Deoxyuridine-5'-Triphosphate [cytosol] -> Deoxycytidine-5'-Diphosphate [cytosol] + Deoxyuridine-5'-Triphosphate [mitochondrion]
   Genes: SLC25A19
   Evidence: PMID 11226231

433. Transport of dTTP via dCDP Antiport (DNDPt50m)
   Deoxycytidine-5'-Diphosphate [mitochondrion] + Deoxythymidine-5'-Triphosphate [cytosol] -> Deoxycytidine-5'-Diphosphate [cytosol] + Deoxythymidine-5'-Triphosphate [mitochondrion]
   Genes: SLC25A19
   Evidence: PMID 11226231

434. Transport of dCTP via dCDP Antiport (DNDPt51m)
   Deoxycytidine-5'-Triphosphate [cytosol] + Deoxycytidine-5'-Diphosphate [mitochondrion] -> Deoxycytidine-5'-Diphosphate [cytosol] + Deoxycytidine-5'-Triphosphate [mitochondrion]
   Genes: SLC25A19
   Evidence: PMID 11226231

435. Transport of dGTP via dCDP Antiport (DNDPt63m)
   Deoxyguanosine-5'-Triphosphate [cytosol] + Deoxycytidine-5'-Diphosphate [mitochondrion] -> Deoxycytidine-5'-Diphosphate [cytosol] + Deoxyguanosine-5'-Triphosphate [mitochondrion]
   Genes: SLC25A19
   Evidence: PMID 11226231

436. Transport of dATP via dTDP Antiport (DNDPt5m)
   Deoxyadenosine Triphosphate [cytosol] + Deoxythymidine-5'-Diphosphate [mitochondrion] -> Deoxyadenosine Triphosphate [mitochondrion] + Deoxythymidine-5'-Diphosphate [cytosol]
   Genes: SLC25A19
   Evidence: PMID 11226231

437. Transport of dGTP via dTDP Antiport (DNDPt61m)
   Deoxyguanosine-5'-Triphosphate [cytosol] + Deoxythymidine-5'-Diphosphate [mitochondrion] -> Deoxyguanosine-5'-Triphosphate [mitochondrion] + Deoxythymidine-5'-Diphosphate [cytosol]
   Genes: SLC25A19
   Evidence: PMID 11226231

438. Transport of dUTP via dUDP Antiport (DNDPt38m)
   Deoxyuridine-5'-Diphosphate [mitochondrion] + Deoxyuridine-5'-Triphosphate [cytosol] -> Deoxyuridine-5'-Diphosphate [cytosol] + Deoxyuridine-5'-Triphosphate [mitochondrion]
   Genes: SLC25A19
   Evidence: PMID 11226231

439. Transport of dUDP via ADP Antiport (DNDPt18m)
   Adenosine Diphosphate [mitochondrion] + Deoxyuridine-5'-Diphosphate [cytosol] -> Adenosine Diphosphate [cytosol] + Deoxyuridine-5'-Diphosphate [mitochondrion]
   Genes: SLC25A19
   Evidence: PMID 11226231

440. Transport of dTTP via dUDP Antiport (DNDPt46m)
   Deoxyuridine-5'-Diphosphate [mitochondrion] + Deoxythymidine-5'-Triphosphate [cytosol] -> Deoxythymidine-5'-Triphosphate [mitochondrion] + Deoxyuridine-5'-Diphosphate [cytosol]
   Genes: SLC25A19
   Evidence: PMID 11226231

441. Transport of dUDP via ATP Antiport (DNDPt19m)
   Adenosine Triphosphate [mitochondrion] + Deoxyuridine-5'-Diphosphate [cytosol] -> Adenosine Triphosphate [cytosol] + Deoxyuridine-5'-Diphosphate [mitochondrion]
   Genes: SLC25A19
   Evidence: PMID 11226231

442. Transport of dATP via dUDP Antiport (DNDPt4m)
   Deoxyadenosine Triphosphate [cytosol] + Deoxyuridine-5'-Diphosphate [mitochondrion] -> Deoxyadenosine Triphosphate [mitochondrion] + Deoxyuridine-5'-Diphosphate [cytosol]
   Genes: SLC25A19
   Evidence: PMID 11226231

443. Transport of dCTP via dUDP Antiport (DNDPt52m)
   Deoxycytidine-5'-Triphosphate [cytosol] + Deoxyuridine-5'-Diphosphate [mitochondrion] -> Deoxycytidine-5'-Triphosphate [mitochondrion] + Deoxyuridine-5'-Diphosphate [cytosol]
   Genes: SLC25A19
   Evidence: PMID 11226231

444. Transport of dGTP via dUDP Antiport (DNDPt60m)
   Deoxyguanosine-5'-Triphosphate [cytosol] + Deoxyuridine-5'-Diphosphate [mitochondrion] -> Deoxyguanosine-5'-Triphosphate [mitochondrion] + Deoxyuridine-5'-Diphosphate [cytosol]
   Genes: SLC25A19
   Evidence: PMID 11226231

445. Transport of dUTP via dGDP Antiport (DNDPt39m)
   Deoxyguanosine-5'-Diphosphate [mitochondrion] + Deoxyuridine-5'-Triphosphate [cytosol] -> Deoxyguanosine-5'-Diphosphate [cytosol] + Deoxyuridine-5'-Triphosphate [mitochondrion]
   Genes: SLC25A19
   Evidence: PMID 11226231

446. Transport of dTTP via dGDP Antiport (DNDPt48m)
   Deoxyguanosine-5'-Diphosphate [mitochondrion] + Deoxythymidine-5'-Triphosphate [cytosol] -> Deoxyguanosine-5'-Diphosphate [cytosol] + Deoxythymidine-5'-Triphosphate [mitochondrion]
   Genes: SLC25A19
   Evidence: PMID 11226231

447. Transport of dCTP via dGDP Antiport (DNDPt53m)
   Deoxycytidine-5'-Triphosphate [cytosol] + Deoxyguanosine-5'-Diphosphate [mitochondrion] -> Deoxyguanosine-5'-Diphosphate [cytosol] + Deoxycytidine-5'-Triphosphate [mitochondrion]
   Genes: SLC25A19
   Evidence: PMID 11226231

448. Transport of dGTP via dGDP Antiport (DNDPt62m)
   Deoxyguanosine-5'-Triphosphate [cytosol] + Deoxyguanosine-5'-Diphosphate [mitochondrion] -> Deoxyguanosine-5'-Diphosphate [cytosol] + Deoxyguanosine-5'-Triphosphate [mitochondrion]
   Genes: SLC25A19
   Evidence: PMID 11226231

449. Transport of dATP via dGDP Antiport (DNDPt6m)
   Deoxyadenosine Triphosphate [cytosol] + Deoxyguanosine-5'-Diphosphate [mitochondrion] -> Deoxyguanosine-5'-Diphosphate [cytosol] + Deoxyadenosine Triphosphate [mitochondrion]
   Genes: SLC25A19
   Evidence: PMID 11226231

450. Tcdb:2.A.1.13.5 Tcdb:2.A.1.13.1 (r1155)
   Proton [cytosol] + 2-Oxobutanoate [cytosol] -> Proton [mitochondrion] + 2-Oxobutanoate [mitochondrion]
   Genes: SLC16A7 or SLC16A1
   Evidence: PMID 12107270, 12739169, 12829793, 17245649, 18375207, 8476015, 8557697, 9786900

451. Tcdb:2.A.1.13.5 Tcdb:2.A.1.13.1 (r1454)
   Proton [cytosol] + 2-Oxobutanoate [mitochondrion] -> Proton [mitochondrion] + 2-Oxobutanoate [cytosol]
   Genes: SLC16A7 or SLC16A1
   Evidence: PMID 17603022, 6240978, 7876265

452. Transport Reaction (r1455)
   Proton [cytosol] + L-Phenylalanine [cytosol] -> Proton [mitochondrion] + L-Phenylalanine [mitochondrion]
   Evidence: PMID 17603022, 6240978, 7876265

453. Transport Reaction (r1456)
   Proton [cytosol] + L-Phenylalanine [mitochondrion] -> Proton [mitochondrion] + L-Phenylalanine [cytosol]
   Evidence: PMID 17603022, 6240978, 7876265